# LHX9
Organism: Homo sapiens
Identifier: Q9NQ69
Protein name: LIM/homeobox protein Lhx9

Regulation collected from pathway and interaction resources:
1. FOXP3 (Forkhead box protein P3) regulates transcription of LHX9 [HTRIdb; PMID 20554955]
2. Binding partners, no direction known: LDB1 [HINT, HuRI; PMID 33961781]

Intercellular roles and location: intracellular